Pathway: NAD(+) biosynthesis
Organism: Deinococcus geothermalis (strain DSM 11300 / CIP 105573 / AG-3a)

Class: Cofactor biosynthesis

Sub-pathway: NAD(+) from deamido-NAD(+) (ammonia route)
Step 1 of 1: NH(3)-dependent NAD(+) synthetase, gene nadE (Dgeo_1327), UniProt Q1IYR1, EC 6.3.1.5
  deamido-NAD(+) + NH4(+) + ATP = AMP + diphosphate + NAD(+) + H(+) [RHEA:21188]
  Evidence for the pathway: by sequence model
